Organism: Citrifermentans bemidjiense (strain ATCC BAA-1014 / DSM 16622 / JCM 12645 / Bem) (Geobacter bemidjiensis)

Sub-pathway: pyridoxine 5'-phosphate from D-erythrose 4-phosphate
Step 5 of 5: Pyridoxine 5'-phosphate synthase, gene pdxJ (Gbem_2634), UniProt B5EHA6, EC 2.6.99.2
  3-amino-2-oxopropyl phosphate + 1-deoxy-D-xylulose 5-phosphate = pyridoxine 5'-phosphate + phosphate + 2 H2O + H(+) [RHEA:15265]
  Location: Cytoplasm
  Evidence for the pathway: by sequence model

Pathway: pyridoxine 5'-phosphate biosynthesis (cofactor biosynthesis) in Citrifermentans bemidjiense (strain ATCC BAA-1014 / DSM 16622 / JCM 12645 / Bem) (Geobacter bemidjiensis).
